MNXR166416: O-phosphoserine--tRNA ligase

Reaction: tRNA(Cys) (MNXM1091271) + O-phospho-L-serine (MNXM1094062) + ATP (MNXM3) = O-phospho-L-seryl-tRNA(Cys) (MNXM1091302) + diphosphate (MNXM11) + AMP (MNXM728294)
Not balanced or not checked.
EC numbers: 6.1.1.27 (O-phosphoserine--tRNA ligase)

The same reaction in each source database:
- Rhea 25678: tRNA(Cys) + O-phospho-L-serine + ATP = O-phospho-L-seryl-tRNA(Cys) + AMP + diphosphate
